Protein kinase G (PKG) 2
Class: enzyme
Family: Protein kinase G (PKG) family
Genes: human PRKG2; mouse Prkg2; rat Prkg2

Ligands:
1. aplithianine A (inhibitor, inhibition; pIC50 7.5; human; PMID 37843072)
2. compound 32 [PMID: 20471253] (inhibitor, inhibition; pIC50 7.6; human; PMID 20471253)